A human signalling or metabolic network element (an asterisk marks a variant)

Definition:
(CCND+CDK4*) -> RB1 // E2F

Steps:
1) (CCND+CDK4*) ((CCND1, CCND2, CCND3)+CDK4*) acts upstream of RB1.
2) RB1 has lost its interaction with E2F (E2F1, E2F2, E2F3).

Variants:
  1019v2 (CDK4*)  CDK4 mutation

Genes:
  CCND1; cyclin D1 (GeneID 595)
  CCND2; cyclin D2 (GeneID 894)
  CCND3; cyclin D3 (GeneID 896)
  CDK4; cyclin dependent kinase 4 (GeneID 1019)
  RB1; RB transcriptional corepressor 1 (GeneID 5925)
  E2F1; E2F transcription factor 1 (GeneID 1869)
  E2F2; E2F transcription factor 2 (GeneID 1870)
  E2F3; E2F transcription factor 3 (GeneID 1871)

The network described above: Mutation-activated CDK4 to cell cycle G1/S
KEGG network element N00073, Homo sapiens
Type: Variant

Network maps:
  Melanoma (nt06268)
  Cell cycle (cancer) (nt06230)

Pathways:
  Melanoma (hsa05218)

Diseases:
  Melanoma (H00038)

References:
  Miller AJ and Mihm MC Jr. Melanoma. N Engl J Med 355:51-65 (2006) doi:10.1056/NEJMra052166
  Chudnovsky Y et al. Melanoma genetics and the development of rational therapeutics. J Clin Invest 115:813-24 (2005) doi:10.1172/JCI24808
